Reaction: H+ + NADPH + O2 + Calcidiol <-> H2O + NADP+ + Calcitriol (SABIO-RK)

Gallus gallus: calcidiol 1-monooxygenase (EC 1.14.15.18). Source: Mitochondrial cytochrome p450. A component of chick kidney 25-hydrocholecalciferol-1alpha-hydroxylase (PMID 4151488).
  O2 + NADPH + Calcidiol + H+ => Calcitriol + NADP+ + H2O; tissue kidney; inhibited by Metyrapone
  O2 + H+ + NADPH + Calcidiol => Calcitriol + H2O + NADP+; tissue kidney; inhibited by Metyrapone; rate law Competitive inhibition; pH 7.4; Ki(Metyrapone) 0.00016 M, concentration(Metyrapone) 0 to 0.001 M, concentration(unknown compound) 8 mg/ml, concentration(Calcidiol) 2.78e-07 to 8.34e-07 M
  NADPH + H+ + O2 + Calcidiol => NADP+ + Calcitriol + H2O; tissue kidney; inhibited by Aminoglutethimide; rate law Competitive inhibition; pH 7.4; concentration(Aminoglutethimide) 0 to 0.001 M, concentration(unknown compound) 8 mg/ml, concentration(Calcidiol) 2.78e-07 to 8.34e-07 M, Ki(Aminoglutethimide) 0.0011 M
Gallus gallus: calcidiol 1-monooxygenase (EC 1.14.15.18). Source: Studies on calciferol metabolism. IX. Renal 25-hydroxy-vitamin D3-1 hydroxylase. Involvement of cytochrome P-450 and other properties (PMID 4373471).
  NADPH + H+ + Calcidiol + O2 => Calcitriol + NADP+ + H2O; tissue kidney; pH 7.4, 37 °C; Vmax 2.767e-10 mol s^-1 g^-1, concentration(Calcidiol) 2e-07 to 3e-07 M, Km(Calcidiol) 1.3e-07 ± 4e-08 M, concentration(unknown compound) 0.3 to 0.5 mg/ml
  H+ + NADPH + Calcidiol + O2 => NADP+ + Calcitriol + H2O; tissue kidney; pH 7.4, 37 °C; Km(Calcidiol) 2.1e-07 ± 1.1e-07 M, concentration(Calcidiol) 2e-07 to 3e-07 M, concentration(unknown compound) 0.3 to 0.5 mg/ml, Vmax 4e-11 mol s^-1 g^-1
  NADPH + Calcidiol + H+ + O2 => Calcitriol + NADP+ + H2O; tissue kidney; inhibited by Ca2+
  Calcidiol + H+ + NADPH + O2 => Calcitriol + NADP+ + H2O; tissue kidney; inhibited by Phosphate
  Calcidiol + H+ + NADPH + O2 => H2O + Calcitriol + NADP+; tissue kidney; inhibited by Mn2+
  H+ + O2 + Calcidiol + NADPH => H2O + Calcitriol + NADP+; tissue kidney; inhibited by Strontium
Gallus gallus: calcidiol 1-monooxygenase (EC 1.14.15.18). Source: Kinetic behavior of 25-hydroxyvitamin D-1-hydroxylase and -24-hydroxylase in rat kidney mitochondria (PMID 500724).
  NADPH + Calcidiol + O2 + H+ => NADP+ + Calcitriol + H2O; tissue kidney; pH 7.4, 37 °C; Vmax 9.167e-11 mol s^-1 g^-1, concentration(Calcidiol) 3.6e-08 to 2.5e-06 M, Km(Calcidiol) 3.6e-07 M
  O2 + Calcidiol + NADPH + H+ => NADP+ + Calcitriol + H2O; tissue kidney; pH 7.4, 37 °C; concentration(Calcidiol) 3.6e-08 to 2.5e-06 M, Km(Calcidiol) 6.5e-07 M
Homo sapiens: calcidiol 1-monooxygenase (EC 1.14.15.18), CYP27B1 (O15528). Source: Enzymatic properties of human 25-hydroxyvitamin D3 1alpha-hydroxylase coexpression with adrenodoxin and NADPH-adrenodoxin reductase in Escherichia coli (PMID 10518789).
  NADPH + O2 + H+ + Calcidiol => Calcitriol + H2O + NADP+; rate law Michaelis-Menten; recombinant; 37 °C; Km(Calcidiol) 2.7e-06 ± 7e-07 M, Vmax/Km(Calcidiol) 2.333e-05 l g^-1 s^-1, concentration(Calcidiol) 5e-07 to 8e-06 M, concentration(NADPH) 0.0005 M, Vmax 6.5e-11 ± 2.667e-11 mol s^-1 g^-1
Mus musculus: calcidiol 1-monooxygenase (EC 1.14.15.18), Cyp27b1 (O35084). Source: Enzymatic properties of mouse 25-hydroxyvitamin D3 1 alpha-hydroxylase expressed in Escherichia coli (PMID 10092858).
  H+ + Calcidiol + NADPH + O2 => Calcitriol + NADP+ + H2O; tissue kidney; rate law Michaelis-Menten; recombinant; 37 °C; concentration(Calcidiol) 5e-07 to 8e-06 M, Km(Calcidiol) 2.7e-06 ± 7e-07 M, Vmax 1.583e-10 mol s^-1 g^-1, concentration(NADPH) 0.0005 M
  NADPH + Calcidiol + O2 + H+ => NADP+ + Calcitriol + H2O; tissue kidney; inhibited by Vitamin D3; rate law Competitive inhibition; recombinant; 37 °C; concentration(NADPH) 0.0005 M, concentration(Calcidiol) 5e-07 to 8e-06 M, Ki(Vitamin D3) 1e-05 to 2e-05 M
  H+ + O2 + NADPH + Calcidiol => H2O + Calcitriol + NADP+; tissue kidney
Rattus norvegicus: calcidiol 1-monooxygenase (EC 1.14.15.18), Cyp27b1 (O35132). Source: Kinetic behavior of 25-hydroxyvitamin D-1-hydroxylase and -24-hydroxylase in rat kidney mitochondria (PMID 500724).
  H+ + NADPH + Calcidiol + O2 => NADP+ + H2O + Calcitriol; tissue kidney; pH 7.4, 25 °C; Vmax 4.833e-11 mol s^-1 g^-1, Km(Calcidiol) 8.9e-07 ± 1.7e-07 M, concentration(Calcidiol) 5e-08 to 1e-06 M
Sus scrofa: calcidiol 1-monooxygenase (EC 1.14.15.18), Q9XS57. Source: Solubilization and reconstitution of kidney 25-hydroxyvitamin D3 1 alpha- and 24-hydroxylases from vitamin D-replete pigs (PMID 2719667).
  NADPH + O2 + Calcidiol + H+ => NADP+ + H2O + Calcitriol; tissue kidney; cofactor Ferredoxin; rate law Michaelis-Menten; 30 °C; Km(Calcidiol) 9.7e-07 M, Vmax 2.778e-15 mol/s, concentration(Calcidiol) 2.5e-07 to 2.5e-06 M